Gm55636 (MGI:MGI:6847740)
GO-CAM causal activity model. Organism: Mus musculus.

Annotated activities:
- MGI:6847740 acts causally upstream of or within response to bacterium [PMID 23012479]